PEX25 (SGD:S000006033)
GO-CAM causal activity model. Organism: Saccharomyces cerevisiae S288C.

Annotated activities:
- PEX25 has no recorded molecular function [no data found: GO_REF:0000015]
- PEX25 acts in protein import into peroxisome matrix [mutant phenotype: PMID 12135984]
- PEX25 acts in peroxisome organization [mutant phenotype: PMID 12135984]
Other statements:
- PEX25 (located in peroxisomal membrane) [direct assay: PMID 12135984]